Text mining of the figure suggests these Homo sapiens genes: IL1B, STAT6, TLR4, KLF4

Caption: Accumulation of monocytes/macrophages in adipose tissue and liver, and activation in the tissues. Trafficking: During obesity, adipocytes exhibit hypertrophy, while liver incorporates substantial FFAs, both of which cause tissue inflammation, activation of NF-κB, and AP1 signaling, leading to increased secretion of inflammatory chemokines and cytokines, including CCLs and TNFα. Elevated secretion of CCLs (e.g., MCP-1) elicits the accumulation of CCR-positive monocytes to the site of inflammation, particularly CCR2+ for adipose and liver, but CCR5+ for adipose tissue. In situ activation: In a lean state, resident tissue macrophages display the M2 phenotype, which is achieved and sustained through the JAK/STAT6 pathway in response to IL-4 or IL-13 stimuli. These stimuli are derived from resident TH2 cells, Treg cells, eosinophils, and mast cells. PPARs and KLF4 also induce M2 activation. In turn, obesity and subsequent elevation of tissue FFA or inflammatory cytokines stimulate NF-κB and AP1 signaling, which causes switching of the phenotype to M1, leading to further secretion of TNFα. Signal from inflammasome also activates M1 activation. M1 activation of macrophages can be suppressed by endothelial NO/cGMP signaling. M2 macrophages contribute to insulin sensitivity in neighboring parenchymal cells, while M1 induces insulin resistance, with the M1/M2 balance determining tissue and/or systemic insulin sensitivity.
Paper: Recent Advances in Obesity-Induced Inflammation and Insulin Resistance. Sanshiro Tateya, et al. Front Endocrinol (Lausanne). 2013;4:93. PMC3737462, F2
Pathway figure: Accumulation of monocytes/macrophages in adipose tissue and liver, and activation in the tissues
